MIBiG BGC0001532: bogorol A

Organism: Brevibacillus laterosporus (NCBI taxon 1465)
Biosynthetic class: NRPS, Type I
Locus: KY810814.1
Annotation: completeness unknown, quality questionable.

Compounds
- bogorol A: C80H142N16O16, 1583.0790 Da; SMILES [H][C@](NC(=O)[C@@H](CCCN)NC(=O)C(CC(C)C)NC(=O)C(\NC(=O)[C@@H](O)[C@@H](C)CC)=C/C)([C@@H](C)CC)C(=O)N[C@@H](C(C)C)C(=O)N[C@@H](C(C)C)C(=O)NC(CCCCN)C(=O)N[C@@H](C(C)C)C(=O)NC(CC(C)C)C(=O)NC(CCCCN)C(=O)N[C@H](CC1=CC=C(O)C=C1)C(=O)NC(CC(C)C)C(=O)N[C@H](CO)C(C)C; database ids npatlas:NPA017873

Genes, in cluster order
- ATY37588.1 (644 aa, + strand): BogA. predicted role: biosynthetic; domain order AMP-binding - PCP
- ATY37589.1 (2530 aa, + strand): BogB. predicted role: biosynthetic; domain order Condensation_DCL - AMP-binding - PCP - Condensation_LCL - AMP-binding - PCP - Epimerization - TIGR01720
- ATY37590.1 (4611 aa, + strand): BogC. predicted role: biosynthetic; domain order NRPS-COM_Nterm - Condensation_DCL - AMP-binding - PCP - Condensation_LCL - AMP-binding - PCP - Condensation_LCL - AMP-binding - PCP - Condensation_LCL - AMP-binding - PCP - Epimerization - TIGR01720
- ATY37591.1 (4599 aa, + strand): BogD. predicted role: biosynthetic; domain order NRPS-COM_Nterm - Condensation_DCL - AMP-binding - PCP - Condensation_LCL - AMP-binding - PCP - Condensation_LCL - AMP-binding - PCP - Condensation_LCL - AMP-binding - PCP - Epimerization - TIGR01720
- ATY37592.1 (2472 aa, + strand): BogE. predicted role: biosynthetic; domain order Condensation_DCL - AMP-binding - PCP - Condensation_LCL - AMP-binding - PCP - TD
- ATY37593.1 (240 aa, + strand): BogF. predicted role: transport
- ATY37594.1 (493 aa, + strand): BogG
- ATY37595.1 (337 aa, + strand): BogH. predicted role: biosynthetic, additional
- ATY37596.1 (1747 aa, + strand): BogI. predicted role: biosynthetic; domain order AMP-binding - PKS_KR - PCP - Condensation_LCL
- ATY37597.1 (235 aa, - strand): BogJ. predicted role: biosynthetic, additional; domain order Thioesterase
- ATY37598.1 (213 aa, - strand): BogK
- ATY37599.1 (342 aa, + strand): BogL
- ATY37600.1 (345 aa, + strand): BogM. predicted role: biosynthetic, additional
- ATY37601.1 (68 aa, + strand): BogN
- ATY37602.1 (142 aa, + strand): BogO
- ATY37603.1 (116 aa, - strand): BogP
- ATY37604.1 (674 aa, + strand): BogQ. predicted role: biosynthetic, additional
- ATY37605.1 (183 aa, + strand): BogR. predicted role: biosynthetic, additional

Assembly line
Modules named Unk have no recorded position, so they may be out of order or listed twice.
Module Unk01 on ATY37588.1 (NRPS type1): adenylation selecting 4R-butenyl-4R-methylthreonine [Sequence-based prediction; Mass spectrometry; Structure-based inference]
Module Unk02 on ATY37589.1 (NRPS type1): adenylation selecting valine [Sequence-based prediction; Mass spectrometry; Structure-based inference]
Module Unk03 on ATY37589.1 (NRPS type1): adenylation selecting lysine [Sequence-based prediction; Mass spectrometry; Structure-based inference]
Module Unk04 on ATY37590.1 (NRPS type1): adenylation selecting isoleucine [Sequence-based prediction; Mass spectrometry; Structure-based inference]
Module Unk05 on ATY37590.1 (NRPS type1): adenylation selecting valine [Sequence-based prediction; Mass spectrometry; Structure-based inference]
Module Unk06 on ATY37590.1 (NRPS type1): adenylation selecting valine [Sequence-based prediction; Mass spectrometry; Structure-based inference]
Module Unk07 on ATY37590.1 (NRPS type1): adenylation selecting lysine [Sequence-based prediction; Mass spectrometry; Structure-based inference]
Module Unk08 on ATY37591.1 (NRPS type1): adenylation selecting valine [Sequence-based prediction; Mass spectrometry; Structure-based inference]
Module Unk09 on ATY37591.1 (NRPS type1): adenylation selecting leucine [Sequence-based prediction; Mass spectrometry; Structure-based inference]
Module Unk10 on ATY37591.1 (NRPS type1): adenylation selecting lysine [Sequence-based prediction; Mass spectrometry; Structure-based inference]
Module Unk11 on ATY37591.1 (NRPS type1): adenylation selecting phenylalanine [Sequence-based prediction; Mass spectrometry; Structure-based inference]
Module Unk12 on ATY37592.1 (NRPS type1): adenylation selecting leucine [Sequence-based prediction; Mass spectrometry; Structure-based inference]
Module Unk13 on ATY37592.1 (NRPS type1): adenylation selecting valine [Sequence-based prediction; Mass spectrometry; Structure-based inference]
Module Unk14 on ATY37596.1 (NRPS type1): adenylation selecting 2-ketoisovaleric acid [Sequence-based prediction; Mass spectrometry; Structure-based inference]

References: PMID 27694801